A KEGG ortholog group

Pathways
DNA replication (map03030)
Nucleotide excision repair (map03420)
Mismatch repair (map03430)
Homologous recombination (map03440)
Fanconi anemia pathway (map03460)

Functional classification
KEGG Orthology (KO) > Brite Hierarchies > Protein families: genetic information processing > DNA replication proteins
KEGG Orthology (KO) > Brite Hierarchies > Protein families: genetic information processing > DNA repair and recombination proteins
DNA replication proteins > Eukaryotic type > DNA Replication Elongation Factors > RPA (replication protein A)
DNA repair and recombination proteins > Eukaryotic type > SSBR (single strand breaks repair) > NER (nucleotide excision repair) > RPA (replication factor A)
DNA repair and recombination proteins > Eukaryotic type > SSBR (single strand breaks repair) > MMR (mismatch excision repair) > RPA (replication factor A)
DNA repair and recombination proteins > Eukaryotic type > DSBR (double strand breaks repair) > HR (homologous recombination) > RPA (replication factor A)

This ortholog is replication factor A4.
KEGG ortholog K10741
Symbol: RPA4

Genes in model organisms
Homo sapiens (human): RPA4

References
Zou Y et al. Functions of human replication protein A (RPA): from DNA replication to DNA damage and stress responses. J Cell Physiol 208:267-73 (2006) doi:10.1002/jcp.20622
Kemp MG et al. An alternative form of replication protein a expressed in normal human tissues supports DNA repair. J Biol Chem 285:4788-97 (2010) doi:10.1074/jbc.M109.079418
